MNXR114965: aldehyde dehydrogenase (quinone)

Reaction: an electron-transfer quinol (MNXM162252) + a carboxylate (MNXM739617) = an aldehyde (MNXM277) + an electron-transfer quinone (MNXM2824) + H2O (WATER)
Not balanced or not checked.
EC numbers: 1.2.5.2 (aldehyde dehydrogenase (quinone))

The same reaction in each source database:
- MetaCyc 1.2.99.3-RXN: an aldehyde + an electron-transfer quinone + H2O = a carboxylate + an electron-transfer quinol + H+
